# IL20RA+IL20RB
Organism: Homo sapiens

Ligands in cell-cell communication lists:
- IL19 (Interleukin-19): listed by CellChatDB (via LIANA), CellChatDB v2, CellPhoneDB (via LIANA), CellPhoneDB v5, Cellinker (via LIANA), ICELLNET (via LIANA), ICELLNET v2, LIANA consensus, OmniPath ligrecextra; IL10 signalling; secreted signaling; KEGG: hsa04060; Signaling by Interleukin; ligand-receptor; Cytokine: type 2; PMID 15032600, 11564763, 12974481
- IL20 (Interleukin-20): listed by CellChatDB (via LIANA), CellChatDB v2, CellPhoneDB (via LIANA), CellPhoneDB v5, Cellinker (via LIANA), ICELLNET (via LIANA), ICELLNET v2, LIANA consensus, OmniPath ligrecextra; IL10 signalling; secreted signaling; KEGG: hsa04060; Signaling by Interleukin; ligand-receptor; Cytokine: type 2; PMID 15032600, 12351624, 12974481, 14580208, 11564763, 11163236
- IL24 (Interleukin-24): listed by CellChatDB (via LIANA), CellChatDB v2, CellPhoneDB (via LIANA), CellPhoneDB v5, Cellinker (via LIANA), ICELLNET (via LIANA), ICELLNET v2, LIANA consensus, OmniPath ligrecextra; IL10 signalling; secreted signaling; KEGG: hsa04060; Signaling by Interleukin; ligand-receptor; Cytokine: type 2; PMID 15032600, 11706020, 11564763, 12974481